Compound: Glycosaminoglycan
KEGG compound C02545

## Reactions
- UDP-alpha-D-galactose + Glycosaminoglycan <=> UDP + D-Galactosylglycosaminoglycan (R03981, EC 2.4.1.74)

## Comment
- Generic compound in reaction hierarchy

## Cross-references
- PubChem: 5550
